D-amino-acid oxidase
Rhea reaction RHEA:37583

Enzyme classification: EC 1.4.3.3, D-amino-acid oxidase
Equation: D-lysine + O2 + H2O = 6-amino-2-oxohexanoate + H2O2 + NH4(+)
Participants:
- D-lysine [D-lysinium(1+)]: CHEBI:32557; formula C6H15N2O2, charge 1; SMILES [NH3+]CCCC[C@@H]([NH3+])C(=O)[O-]
- O2 [dioxygen]: CHEBI:15379; formula O2, charge 0; SMILES O=O
- H2O [water]: CHEBI:15377; formula H2O, charge 0; SMILES O
- 6-amino-2-oxohexanoate [6-amino-2-oxohexanoic acid zwitterion]: CHEBI:58183; formula C6H11NO3, charge 0; SMILES [NH3+]CCCCC(=O)C(=O)[O-]
- H2O2 [hydrogen peroxide]: CHEBI:16240; formula H2O2, charge 0; SMILES OO
- NH4(+) [ammonium]: CHEBI:28938; formula H4N, charge 1; SMILES [NH4+]
Reaction SMILES (left to right): [NH3+]CCCC[C@@H]([NH3+])C(=O)[O-].O=O.[H]O[H]>>[NH3+]CCCCC(=O)C(=O)[O-].[H]OO[H].[H][N+]([H])([H])[H]
Status: approved, chemically balanced.
Gene Ontology function: GO:0003884 D-amino-acid oxidase activity
Cross-references: MetaCyc RXN-8163
Specific form of: a D-alpha-amino acid + O2 + H2O = a 2-oxocarboxylate + H2O2 + NH4(+) (RHEA:21816)

Enzymes curated in Swiss-Prot (14 proteins, 14 organisms):
- Dictyostelium discoideum (Social amoeba): ddo-1, D-amino-acid oxidase (Q556W1; physiological direction left-to-right; experimental; PMID:29740415)
- Dugesia ryukyuensis (Freshwater planarian flatworm): daao, D-amino acid oxidase (T2HG31; physiological direction left-to-right; experimental; PMID:24434168)
- Glutamicibacter protophormiae (Brevibacterium protophormiae): dao, D-amino-acid oxidase (Q7X2D3; physiological direction left-to-right; experimental; PMID:17279391, PMID:36889103)
- Rasamsonia emersonii (Thermophilic fungus) (Talaromyces emersonii): DAO1, D-amino-acid oxidase (A0A499UB99; physiological direction left-to-right; experimental; PMID:31420577)
- Sus scrofa (Pig): DAO, D-amino-acid oxidase (P00371; physiological direction left-to-right; experimental; PMID:16751595, PMID:28592826)
- Trigonopsis variabilis (Yeast): DAO1, D-amino-acid oxidase (Q99042; physiological direction left-to-right; experimental; PMID:23157298)
- Unknown prokaryotic organism: dao, D-amino-acid oxidase (A0A0E3JXD9; physiological direction left-to-right; experimental; PMID:25900453)
- Cavia porcellus (Guinea pig): DAO, D-amino-acid oxidase (Q9Z1M5; physiological direction left-to-right; by similarity)
- Cricetulus griseus (Chinese hamster) (Cricetulus barabensis griseus): DAO, D-amino-acid oxidase (Q9Z302; physiological direction left-to-right; by similarity)
- Homo sapiens (Human): DAO, D-amino-acid oxidase (P14920; physiological direction left-to-right; by similarity)
- Macaca fascicularis (Crab-eating macaque) (Cynomolgus monkey): DAO, D-amino-acid oxidase (A2V9Y8; physiological direction left-to-right; by similarity)
- Mus musculus (Mouse): Dao, D-amino-acid oxidase (P18894; physiological direction left-to-right; by similarity)
- Oryctolagus cuniculus (Rabbit): DAO, D-amino-acid oxidase (P22942; physiological direction left-to-right; by similarity)
- Rattus norvegicus (Rat): Dao, D-amino-acid oxidase (O35078; physiological direction left-to-right; by similarity)

Literature: PMID:31420577, PMID:17279391, PMID:17259313
